Metabolomic analysis of in vitro effects of OPC-163493 in HepG2 cells
Antidiabetic and cardiovascular beneficial effects of a liver-localized mitochondrial uncoupler. Naohide Kanemoto, et al. Nat Commun. 2019;10:2172. PMC6520346, F6

Metabolomic analysis of in vitro effects of OPC-163493 in HepG2 cells. Data represent mean ± SE (n = 2, ∗P < 0.05, ∗∗P < 0.01, OPC vs. DMSO control using a two-tailed Williams’ test). a Effects on glycolysis. G6P glucose 6-phosphate, F6P fructose 6-phosphate, 3-PG 3-phosphoglyceric acid, 2-PG 2-phosphoglyceric acid, PEP phosphoenolpyruvic acid. b Effects on pentose phosphate pathway. 6-PG 6-phosphogluconic acid, Ru5P ribulose 5-phosphate, X5P xylulose 5-phosphate. c Effects on purine nucleotide cycle. d Effects on urea cycle. OTC mitochondria ornithine transcarbamoylase, AR arginase, NOS nitric oxide synthases. e Effects on glutathione redox and HMG-CoA reductase

Candidate Homo sapiens genes, from OCR of the figure and alias matching: CPS1, AR, DDO
